Type: synthetic organic

Targets:
EP2 receptor [Ptger2] (agonist, full agonist; pKi 5.7; mouse; PMID 10746663)
EP3 receptor [Ptger3] (agonist, full agonist; pKi 5.9; mouse; EP3α isoform; PMID 10746663)
EP4 receptor [PTGER4] (agonist, full agonist, selective; pEC50 7.7-7.8; human; PMID 21323896, 18516068)
EP4 receptor [Ptger4] (agonist, full agonist; pKi 8.0; mouse; PMID 10746663)

Ligand: ONO-AE1-329